4-nitrophenol 2-monooxygenase / 4-nitrocatechol 4-monooxygenase, oxygenase component
KEGG ortholog K21726
Symbol: npcA
EC: 1.14.13.29, 1.14.13.166

[Reactions catalysed]
- 4-Nitrophenol + Oxygen + NADH + H+ <=> 4-Nitrocatechol + NAD+ + H2O (R03023)

[Pathways]
- Aminobenzoate degradation (map00627)
- Microbial metabolism in diverse environments (map01120)

[Functional classification]
- Enzymes > 1. Oxidoreductases > 1.14  Acting on paired donors, with incorporation or reduction of molecular oxygen > 1.14.13  With NADH or NADPH as one donor, and incorporation of one atom of oxygen into the other donor > 1.14.13.29  4-nitrophenol 2-monooxygenase
- Enzymes > 1. Oxidoreductases > 1.14  Acting on paired donors, with incorporation or reduction of molecular oxygen > 1.14.13  With NADH or NADPH as one donor, and incorporation of one atom of oxygen into the other donor > 1.14.13.166  4-nitrocatechol 4-monooxygenase

[Cross-references]
- GO: 0018601 0018592

[References]
- Kitagawa W et al. A novel p-nitrophenol degradation gene cluster from a gram-positive bacterium, Rhodococcus opacus SAO101. J Bacteriol 186:4894-902 (2004) doi:10.1128/JB.186.15.4894-4902.2004
